Organism: Helicobacter pylori (strain DSM 105292 / G27)

Sub-pathway: L-seryl-tRNA(Sec) from L-serine and tRNA(Sec)
Step 1 of 1: Serine--tRNA ligase, gene serS (HPG27_1403), UniProt B5Z999, EC 6.1.1.11
  tRNA(Ser) + L-serine + ATP = L-seryl-tRNA(Ser) + AMP + diphosphate + H(+) [RHEA:12292]
  tRNA(Sec) + L-serine + ATP = L-seryl-tRNA(Sec) + AMP + diphosphate + H(+) [RHEA:42580]
  Location: Cytoplasm
  Function: Catalyzes the attachment of serine to tRNA(Ser). Is also able to aminoacylate tRNA(Sec) with serine, to form the misacylated tRNA L-seryl-tRNA(Sec), which will be further converted into selenocysteinyl-tRNA(Sec).
  Evidence for the pathway: by sequence model

Pathway: selenocysteinyl-tRNA(Sec) biosynthesis (aminoacyl-trna biosynthesis) in Helicobacter pylori (strain DSM 105292 / G27).
